Relations of Homo sapiens IL17A in Comparative Toxicogenomics Database, through Pathway Commons
Gene-to-gene relations here were derived automatically, often by joining two papers through a shared chemical. They need not mean that one gene acts on the other.

IL17A changes the state of BID; MAPK1; MAPK3.
IL17A controls expression of CCL2; CCL20; CCL5 [PMID 29501574]; CXCL1 [PMID 29501574]; CXCL8 [PMID 29501574]; IL1B [PMID 29501574]; IL6 [PMID 29501574]; RELA [PMID 29501574]; S100A9; TNF.
IL17A has its expression controlled by FOXP3 [PMID 18567616]; IFNG [PMID 18453621]; IL27 [PMID 18453621]; IL33; IL4 [PMID 18453621]; INS [PMID 33476690]; METTL3 [PMID 35363433]; NLRP10 [PMID 29501574]; RORC; SIRT1 [PMID 23199342]; TF [PMID 33476690].
IL17A has its state changed by ABCC2 [PMID 29681089, 31086988, 35670047]; AGTR1 [PMID 26599707, 31086988, 35670047]; APP [PMID 31086988, 33971107, 35670047]; BICD1 [PMID 31086988, 31846791, 35670047]; CAT [PMID 30477822, 31086988, 35670047]; CDH13 [PMID 30476760, 31086988, 35670047]; CYP1A1 [PMID 29627601, 29681089, 31086988, 35670047]; CYP1A2 [PMID 29681089, 31086988, 35670047]; CYP2B6 [PMID 29681089, 31086988, 35670047]; CYP2C19 [PMID 29681089, 31086988, 35670047]; CYP2D6 [PMID 29681089, 31086988, 35670047]; GEMIN4 [PMID 31086988, 35670047]; GRB14 [PMID 27281273, 31086988, 35670047]; GSTP1 [PMID 22228263, 24117884, 30477822, 31086988, 35670047]; IFNG [PMID 18453621]; IL1F10 [PMID 31086988, 31846791, 35670047]; IL1RN [PMID 31086988, 31846791, 35670047]; IL27 [PMID 18453621]; IL33; IL4 [PMID 18453621]; IL6 [PMID 25133672, 26911440, 31086988, 35670047]; JAK3 [PMID 26738536]; KCNQ1 [PMID 27281273, 31086988, 35670047]; MIR149 [PMID 31086988, 34331613, 35670047]; NAT2 [PMID 29681089, 31086988, 35670047].
IL17A has its state changed by PRKAA2 [PMID 29753072, 31086988, 35670047]; PSEN1 [PMID 31086988, 33971107, 35670047]; PTPRD [PMID 27281273, 31086988, 35670047]; SLCO1B1 [PMID 29681089, 31086988, 35670047]; SLCO1B3 [PMID 29681089, 31086988, 35670047]; SOD2 [PMID 30477822, 31086988, 35670047]; TAB2 [PMID 31086988, 35670047]; TRPV1 [PMID 26599707, 31086988, 35670047]; UBE2E2 [PMID 27281273, 31086988, 35670047]; VPS26A [PMID 27281273, 31086988, 35670047]; XPC [PMID 26655675, 31086988, 35670047].
IL17A is affected by 2,4,6-trinitrobenzenesulfonic acid [PMID 17375199, 27783946]; 2-(2-amino-3-methoxyphenyl)chromen-4-one [PMID 12016129]; 3,3',5-triiodo-L-thyronine [PMID 33476690]; 3-isobutyl-1-methyl-7H-xanthine [PMID 33476690]; 4,4'-sulfonyldiphenol [PMID 34979203]; 4-hydroxynon-2-enal [PMID 12419474]; Arsenic [PMID 22617429, 27289040, 28793237, 35363433]; Arsenic Trioxide [PMID 29950232]; N-tosyl-L-phenylalanyl chloromethyl ketone [PMID 12016129]; Nicotine [PMID 23199342]; Resveratrol [PMID 23199342, 23224687]; Rosiglitazone [PMID 33476690]; Rosmarinic Acid [PMID 33476690]; SB 203580 [PMID 12016129]; Tryptanthrine [PMID 32173427]; U0126 [PMID 12016129]; apilimod [PMID 21348542]; asbestos [PMID 25162674]; benzo[a]pyrene [PMID 27901495]; bisphenol A [PMID 32911021]; bisphenol F [PMID 34774955]; chlorpyrifos [PMID 22265773]; cortisol [PMID 33476690]; dexamethasone [PMID 33476690]; digoxigenin [PMID 29981919].
IL17A is affected by dihydroouabain [PMID 29981919]; dimethylarsinic acid [PMID 28793237]; ethanol [PMID 26733986]; fragrance [PMID 24768652]; isoniazide [PMID 28444390]; lipopolysaccharide [PMID 23199342, 34774955]; methotrexate [PMID 17400583]; mevalonic acid [PMID 18453621]; nickel atom [PMID 24768652]; ozone [PMID 22474022, 23665308, 23755285, 24381131, 24823369, 26135595 and 3 more]; paraquat [PMID 28600744, 36108500]; paroxetine [PMID 32020710]; pentachlorophenol [PMID 35550411]; phosmet [PMID 22265773]; pyrrolidine dithiocarbamate [PMID 12016129]; simvastatin [PMID 18453621, 21856936]; sodium arsenate; strophanthidin [PMID 29981919]; titanium dioxide [PMID 19695317]; tofacitinib [PMID 26738536].